Proposed biosynthetic pathway of polyphyllins in P
The genus Paris: a fascinating resource for medicinal and botanical studies. Xiao Ye, et al. Hortic Res. 2025 Mar;12(3). PMC11883231, F7

Proposed biosynthetic pathway of polyphyllins in P. polyphylla. AACT, acetyl CoA acetyltransferase; HMGS, 3-hydroxy-3-methylglutaryl-CoA synthase; HMGR, 3-hydroxy-3-methylglutaryl-CoA reductase; SQS, squalene synthase; SQE, squalene epoxidase; CAS, cycloartenol synthase; SSR1–3, sterol side chain reductase 1–3; SMO, C-4 sterol methyl oxidase; CPI, cyclopropylsterol isomerase; CYP51G, sterol C-14 demethylase; C14-R, sterol C-14 reductase; 8,7-SI, sterol 8,7 isomerase; C5-SD, sterol C-5(6) desaturase; 7-DR, 7-dehydrocholesterol reductase; CYP, cytochromes P450; UGT, UDP-glycosyltransferase. Enzymes in the steroid metabolic pathway with known functions are shown in black; enzymes with unknown functions are marked in blue. Black solid lines indicate established metabolic pathways; black dashed lines indicate speculated metabolic pathways

Possible Homo sapiens genes, matched automatically to the figure's text: SM2, SM1, SSR3, SSR1, SSR2
